Relations of Homo sapiens EXOC7 in PhosphoSitePlus, through Pathway Commons

EXOC7 has its phosphorylation controlled by MAPK1 [PMID 16964243, 19413330, 19664994, 20071362, 20097925, 21983960 and 13 more]; MAPK3 [PMID 16964243, 19413330, 19664994, 20071362, 20097925, 21983960 and 13 more].